YGR290W (SGD:S000003522)
GO-CAM causal activity model. Organism: Saccharomyces cerevisiae S288C.

Annotated activities:
- YGR290W has no recorded molecular function [GO_REF:0000015]
- YGR290W has no recorded biological process [GO_REF:0000015]
Other statements:
- YGR290W (located in membrane) [PMID 12524434]